Biomaterial-triggered complement activation drives early thromboinflammatory changes during hemodialysis
Taming hemodialysis-induced inflammation: Are complement C3 inhibitors a viable option?. Dimitrios C. Mastellos, et al. Clin Immunol. ;198:102-105. PMC7366512, F1

Biomaterial-triggered complement activation drives early thromboinflammatory changes during hemodialysis. Passive adsorption of multiple plasma proteins onto the HD filter or dialysis tubing, including antibodies and pattern recognition molecules such as ficolin-2, MBL, properdin, C1q and C3(H2O), may trigger simultaneously multiple routes of complement activation in the HD circuit. All routes of complement activation converge at the level of C3 and lead to the generation of proinflammatory effectors and immunostimulatory molecules such as C3a and C5a anaphylatoxins and of cell-activating soluble C5b-9 complexes (sC5b-9). Sequestering of fluid phase complement regulators, such as factor H, to the biomaterial surface through possible entrapment in the adsorbed plasma protein mesh or fibrin coat, favors the forceful amplification of complement C3 fragment deposition on the surface via the AP amplification loop. Moreover, C5aR1 stimulation on monocytes and neutrophils leads to upregulation of adhesion receptors and increased expression of the complement phagocytic receptor CR3. C5aR1-mediated activation of monocytes/neutrophils foster a procoagulant environment via the de novo release or increased surface expression of TF which in turn initiates the intrinsic coagulation pathway leading to thrombin activation, fibrin formation and platelet-neutrophil complex formation via CR3-iC3b tethering in the vicinity of the HD biomaterial surface. Targeted inhibition of C3 by members of the compstatin family of peptidic inhibitors blocks the cleavage of C3 by all convertases, abrogates the generation of downstream proinflammatory effectors (C3a, C5a, sC5b-9) and attenuates the procoagulant response which is elicited following blood-biomaterial surface contact. The ‘X’ sign denotes points of therapeutic intervention with a C3 inhibitor.

Possible Homo sapiens genes, matched automatically to the figure's text: C5AR1, C3, IL1B, TF, C2, C1S, FH
